MNXR120154: 2,3-bis-O-geranylgeranyl-sn-glycero-phospholipid reductase

Reaction: 16 a reduced ferredoxin [iron-sulfur] cluster + 16 H(+) + 2,3-bis-O-geranylgeranyl-sn-glycero-1-phospho-3'-sn-glycerol = 16 an oxidized ferredoxin [iron-sulfur] cluster + archaetidylglycerol
Mass and charge balanced.
Compounds:
- a reduced ferredoxin [iron-sulfur] cluster (MNXM169; metacycM:Reduced-ferredoxins), Fe2S2*8, charge 1, SMILES [*][*][Fe+2]1([*][*])[S-2][Fe+3]([*][*])([*][*])[S-2]1
- H(+) (MNXM1; mnx:PROTON), H, charge 1, SMILES [H+]
- 2,3-bis-O-geranylgeranyl-sn-glycero-1-phospho-3'-sn-glycerol (MNXM42523; metacycM:CPD-11920), C46H78O8P, charge -1, SMILES CC(C)=CCC/C(C)=C/CC/C(C)=C/CC/C(C)=C/COC[C@@H](COP(=O)([O-])OC[C@H](O)CO)OC/C=C(\C)CC/C=C(\C)CC/C=C(\C)CCC=C(C)C
- an oxidized ferredoxin [iron-sulfur] cluster (MNXM178; metacycM:Oxidized-ferredoxins), Fe2S2*8, charge 2, SMILES [*][*][Fe+3]1([*][*])[S-2][Fe+3]([*][*])([*][*])[S-2]1
- archaetidylglycerol (MNXM91373; chebi:193565), C46H94O8P, charge -1, SMILES CC(C)CCC[C@@H](C)CCC[C@@H](C)CCC[C@@H](C)CCOC[C@@H](COP(=O)([O-])OC[C@H](O)CO)OCC[C@H](C)CCC[C@H](C)CCC[C@H](C)CCCC(C)C
EC numbers: 1.3.7.11 (2,3-bis-O-geranylgeranyl-sn-glycero-phospholipid reductase)

The same reaction in each source database:
- MetaCyc RXN-16518: 2,3-bis-O-phytanyl-sn-glycero-1-phospho-3'-sn-glycerol + 16 an oxidized ferredoxin [iron-sulfur] cluster <= 2,3-bis-O-geranylgeranyl-sn-glycero-1-phospho-3'-sn-glycerol + 16 a reduced ferredoxin [iron-sulfur] cluster + 16 H+
